Automatic matches of the figure's words to Homo sapiens gene names (unchecked): EPB41L3, DALIR, MET, LIPA, SLC45A2

Caption: Plant synthetic biology concepts. (a) The design–build–test–learn (DBTL) cycle underpins experimental design and analysis in synthetic biology. Modified from Petzold et al. In the Design phase, the problem is described, the pathway selected, and the parts designed or selected. In the Build phase, the parts are synthesized, assembled, and transformed into the host organism of choice. During the Test phase, the modified organism is analyzed and data collected. In the Learn phase, the data from the Test phase are analyzed, and used to inform the next Design stage. (b) Type IIS restriction site-based DNA parts for meeting plant synthetic biology community standards. All DNA parts should be sequenced without a BsaI restriction site (at a minimum – BpiI and BsmBI should be avoided). Standard parts are flanked by convergent BsaI cut sites. The plasmid backbones should be free of BsaI/BpiI/BsmBI sites, and should not contain resistance genes for ampicillin/carbenicillin, or kanamycin, since these are commonly used in assembly. (A color version of this figure is available in the online journal.)
Paper: Plant synthetic biology could drive a revolution in biofuels and medicine. Jenny C Mortimer. Exp Biol Med (Maywood). 2019 Mar;244(4):323-331. PMC6435885, F1
Pathway figure: Plant synthetic biology concepts
